MNXR171344: reaction in the MetaNetX namespace

Reaction: D-xylotetraose (MNXM1108537) + O2 (MNXM735438) = H2O2 (MNXM732620) + D-xylotetraono-1,5-lactone (MNXM747002)
Mass and charge balanced.
Compounds:
- D-xylotetraose (MNXM1108537; chebi:62972), C20H34O17, charge 0, SMILES OC1OC[C@@H](O[C@@H]2OC[C@@H](O[C@@H]3OC[C@@H](O[C@@H]4OC[C@@H](O)[C@H](O)[C@H]4O)[C@H](O)[C@H]3O)[C@H](O)[C@H]2O)[C@H](O)[C@H]1O
- O2 (MNXM735438; chebi:15379), O2, charge 0, SMILES O=O
- H2O2 (MNXM732620; chebi:16240), H2O2, charge 0, SMILES [H]OO[H]
- D-xylotetraono-1,5-lactone (MNXM747002; chebi:143165), C20H32O17, charge 0, SMILES O=C1OC[C@@H](O[C@@H]2OC[C@@H](O[C@@H]3OC[C@@H](O[C@@H]4OC[C@@H](O)[C@H](O)[C@H]4O)[C@H](O)[C@H]3O)[C@H](O)[C@H]2O)[C@H](O)[C@H]1O

The same reaction in each source database:
- Rhea 59640: D-xylotetraose + O2 = D-xylotetraono-1,5-lactone + H2O2
